(+)-7-iso-JA-L-Ile (cpd22920) in ModelSEED biochemistry

formula C18H28NO4, charge -1, mass 323.0; SMILES CC/C=C\C[C@@H]1C(=O)CC[C@@H]1CC(=O)N[C@H](C(=O)[O-])[C@@H](C)CC; InChIKey IBZYPBGPOGJMBF-QPERPISQSA-M

Synonyms: (+)-7-epi-jasmonoyl-L-isoleucine; (+)-7-iso-jasmonate-L-isoleucine; (+)-7-iso-jasmonic acid-L-isoleucine; (+)-7-iso-jasmonic acid-L-isoleucine conjugate; (+)-7-iso-jasmonoyl-L-isoleucine; (+)-7-iso-jasmonyl-L-isoleucine; (+)-7-epi-jasmonoyl-L-isoleucinate; (+)-7-isojasmonic acid-L-isoleucinate conjugate

MetaCyc CPD-11259; ChEBI 136180

Formed in:
- (-)-Jasmonoyl-L-isoleucine <=> (+)-7-iso-JA-L-Ile (rxn20927)
- ATP + L-Isoleucine + (+)-7-Isojasmonic acid <=> PPi + AMP + H+ + (+)-7-iso-JA-L-Ile (rxn37022, EC 6.3.-.-)
- ATP + L-Isoleucine + Jasmonate <=> PPi + AMP + H+ + (+)-7-iso-JA-L-Ile (rxn41782)
Consumed in:
- NADPH + O2 + H+ + (+)-7-iso-JA-L-Ile => H2O + NADP + (3R, 7S)-12-OH-JA-Ile (rxn22887, EC 1.14.13.-)
- H2O + (+)-7-iso-JA-L-Ile <=> L-Isoleucine + (+)-7-Isojasmonic acid (rxn41644, EC 3.5.1.127)
- O2 + Reduced flavin + (+)-7-iso-JA-L-Ile <=> H2O + H+ + Flavin + (3R, 7S)-12-OH-JA-Ile (rxn46501)